MNXR164569: reaction in the MetaNetX namespace

Reaction: a [reduced DsbB protein] + an electron-transfer quinone = an [oxidized DsbB protein] + an electron-transfer quinol
Mass and charge balanced.
Compounds:
- a [reduced DsbB protein] (MNXM1089860; metacycM:a--reduced-DsbB-protein), C10H14N4O4S2*4, charge 0, SMILES [*]N[C@@H](CS)C(=O)N[C@@H]([*])C(=O)N[C@@H]([*])C(=O)N[C@@H](CS)C([*])=O
- an electron-transfer quinone (MNXM2824; metacycM:ETR-Quinones), C6O2*4, charge 0, SMILES [*]C1=C([*])C(=O)C([*])=C([*])C1=O
- an [oxidized DsbB protein] (MNXM1089864; metacycM:an-oxidized-DsbB-protein), C10H12N4O4S2*4, charge 0, SMILES [*]N[C@H]1CSSC[C@@H](C([*])=O)NC(=O)[C@H]([*])NC(=O)[C@H]([*])NC1=O
- an electron-transfer quinol (MNXM162252; metacycM:ETR-Quinols), C6H2O2*4, charge 0, SMILES [*]C1=C([*])C(O)=C([*])C([*])=C1O

The same reaction in each source database:
- MetaCyc RXN-20056: a [reduced DsbB protein] + an electron-transfer quinone => an [oxidized DsbB protein] + an electron-transfer quinol
